# 2,5-dioxopentanoate:NADP+ 5-oxidoreductase
KEGG reaction R00264

Equation
2,5-Dioxopentanoate + NADP+ + H2O <=> 2-Oxoglutarate + NADPH + H+

Compounds
* H2O (C00001, H2O)
* NADPH (C00005, C21H30N7O17P3)
* NADP+ (C00006, C21H29N7O17P3)
* 2-Oxoglutarate (C00026, C5H6O5)
* H+ (C00080, H)
* 2,5-Dioxopentanoate (C00433, C5H6O4)

Substrate-product pairs
* NADPH / NADP+ (RC00001)
* 2-Oxoglutarate / 2,5-Dioxopentanoate (RC00080)

Pathways
* Pentose and glucuronate interconversions (map00040)
* Ascorbate and aldarate metabolism (map00053)
* D-Amino acid metabolism (map00470)
* Metabolic pathways (map01100)

Modules
* Hydroxyproline degradation, trans-4-hydroxy-L-proline => 2-oxoglutarate (M00948)

Enzymes
* 2,5-dioxovalerate dehydrogenase (EC 1.2.1.26)
* aldehyde dehydrogenase (NAD+) (EC 1.2.1.3)

Orthologs
* aldehyde dehydrogenase (NAD+) (ALDH, K00128): human ALDH2, ALDH1B1, ALDH3A2; budding yeast ALD5, HFD1, ALD3, ALD2, ALD4, ALD6; Arabidopsis ALDH2B7, ALDH3H1, ALDH2B4, ALDH22A1, ALDH3I1, ALDH3F1
* 2,5-dioxopentanoate dehydrogenase (aldH, K13877)
* 2,5-dioxopentanoate dehydrogenase (dopDH, K19588)

Cross-references
* RHEA: 11299
